MNXR130280: beta-galactosidase

Reaction: beta-D-galactose (MNXM112) + 3,5-Dimethylpyridine (MNXM166104) = 3,5-Dimethylpyridyl-beta-D-galactopyranoside (MNXM166105) + H2O (WATER)
Not balanced or not checked.
Compounds:
- beta-D-galactose (MNXM112; chebi:27667), C6H12O6, charge 0, SMILES OC[C@H]1O[C@@H](O)[C@H](O)[C@@H](O)[C@H]1O
- 3,5-Dimethylpyridine (MNXM166104; sabiorkM:26231), C7H9N, charge 0, SMILES CC1=CN=CC(C)=C1
- 3,5-Dimethylpyridyl-beta-D-galactopyranoside (MNXM166105; sabiorkM:26232)
- H2O (WATER; mnx:WATER), H2O, charge 0, SMILES [H]O[H]
EC numbers: 3.2.1.23 (beta-galactosidase)

The same reaction in each source database:
- SABIO-RK 11152: H2O + 3,5-Dimethylpyridyl-beta-D-galactopyranoside = beta-D-Galactose + 3,5-Dimethylpyridine
